# probable TonB-dependent receptor (PA1922); also called feuA; cirA

Organism: Pseudomonas aeruginosa PAO1
Location: Outer Membrane
General function: transport
Specific function: receptor activity, transporter activity